Equation: (2E,6E)-farnesyl diphosphate = beta-cubebene + diphosphate
Left side:
- (2E,6E)-farnesyl diphosphate [2-trans,6-trans-farnesyl diphosphate(3−)]: CHEBI:175763; formula C15H25O7P2, charge -3; SMILES CC(C)=CCC/C(C)=C/CC/C(C)=C/COP(=O)([O-])OP(=O)([O-])[O-]
Right side:
- beta-cubebene [β-cubebene]: CHEBI:10363; formula C15H24, charge 0; SMILES C=C1CC[C@@]23[C@@H]([C@@H]12)[C@H](C(C)C)CC[C@H]3C
- diphosphate [diphosphate(3−)]: CHEBI:33019; formula HO7P2, charge -3; SMILES O=P([O-])([O-])OP(=O)([O-])O
Reaction SMILES (left to right): CC(C)=CCC/C(C)=C/CC/C(C)=C/COP(=O)([O-])OP(=O)([O-])[O-]>>[H][C@]12C(=C)CC[C@]13[C@H](C)CC[C@@H](C(C)C)[C@]23[H].O=P([O-])([O-])OP(=O)([O-])O
Status: approved, chemically balanced.

Enzymes curated in Swiss-Prot (5 proteins, 5 organisms):
- Cananga odorata (Ylang-ylang tree) (Uvaria odorata): TPS2 (A0A7G5KLV1; physiological direction left-to-right; experimental; PMID:25956881)
- Coprinopsis cinerea (strain Okayama-7 / 130 / ATCC MYA-4618 / FGSC 9003) (Inky cap fungus) (Hormographiella aspergillata): COP4 (A8NU13; experimental; PMID:20419721)
- Magnolia grandiflora (Southern magnolia): (B3TPQ6; experimental; PMID:18467455)
- Postia placenta (strain ATCC 44394 / Madison 698-R) (Brown rot fungus) (Poria monticola): STS-10 (B8PD44; physiological direction left-to-right; experimental; PMID:30105900)
- Psilocybe cubensis (Psychedelic mushroom) (Stropharia cubensis): cubA (A0A8H8CMW1; physiological direction left-to-right; experimental; PMID:37614035)

Literature: PMID:18467455, PMID:20419721, PMID:19400802, PMID:20889795

Enzyme classification: EC 4.2.3.128, beta-cubebene synthase
Cross-references: MetaCyc RXN-8604; KEGG R10007
Rhea entry RHEA:32019.
